Caption: Potential metabolic pathways affected based on altered metabolite levels in the current study. (A) Reduction in creatine levels may be due to renal parenchymal damage in Tsc1 KO mice. The reduction in creatine can directly affect the phosphagen pathway and energy storage in other tissues and indirectly affect the renal function. The synthesis of polyamines is not affected in Tsc1 KO mice. (B) The reduction in UDP-Galactose can adversely affect the Leloir pathway, altering the generation of glucose 1-phosphate and ultimately the production of myo-inositol. The reduced levels of UDP-galactose may also lead to problems with the post-translational glycosylation process. Metabolites that were shown to be significantly altered in the kidneys of Tsc1 KO mice are identified in red font.
Paper: Renal Transcriptome and Metabolome in Mice with Principal Cell-Specific Ablation of the Tsc1 Gene: Derangements in Pathways Associated with Cell Metabolism, Growth and Acid Secretion. Kamyar Zahedi, et al. Int J Mol Sci. 2022 Sep;23(18):10601. PMC9502912, F7
Pathway figure: Renal Transcriptome and Metabolome in Mice with Principal Cell-Specific Ablation of the Tsc1 Gene: Derangements in Pathways Associated with Cell Metabolism, Growth and Acid Secretion
